A human signalling or metabolic network element (an asterisk marks a variant)

Definition
Actin == MYO5A+MLPH+RAB27A == Melanosome

Steps
1) Actin (ACTB, ACTG1) forms a complex with MYO5A+MLPH+RAB27A.
2) MYO5A+MLPH+RAB27A forms a complex with Melanosome.

Genes
ACTB; actin beta (GeneID 60)
ACTG1; actin gamma 1 (GeneID 71)
MYO5A; myosin VA (GeneID 4644)
MLPH; melanophilin (GeneID 79083)
RAB27A; RAB27A, member RAS oncogene family (GeneID 5873)

The network described above: MYO5A-mediated vesicle transport
KEGG network element N01851, Homo sapiens
Type: Reference

Network maps
Cytoskeleton in neurons (nt06541)

References
Pan J et al. Identification of a third myosin-5a-melanophilin interaction that mediates the association of myosin-5a with melanosomes. Elife 13:93662 (2024) doi:10.7554/eLife.93662
Kneussel M and Wagner W. Myosin motors at neuronal synapses: drivers of membrane transport and actin dynamics. Nat Rev Neurosci 14:233-47 (2013) doi:10.1038/nrn3445
Desnos C et al. 'Should I stay or should I go?': myosin V function in organelle trafficking. Biol Cell 99:411-23 (2007) doi:10.1042/BC20070021
